Ligand: LRRC4B
Organism: Homo sapiens
Protein name: Leucine-rich repeat-containing protein 4B

Receptors in cell-cell communication lists:
1. PTPRF (Receptor-type tyrosine-protein phosphatase F): listed by Baccin 2019 (via LIANA), CellChatDB (via LIANA), CellChatDB v2, CellPhoneDB v5, Cellinker (via LIANA), ConnectomeDB2025, LIANA consensus, NicheNet v1, NicheNet v2, OmniPath ligrecextra, connectomeDB2020; NGL signalling; cell-cell contact; KEGG: hsa04514; Signaling by Leucine Rich Repeat And Fibronectin; ligand-receptor; secreted ligand; stimulation; PMID 29100073, 34966732, 23345436, 19252495, 20139422, 32589946
2. PTPRD (Receptor-type tyrosine-protein phosphatase delta): listed by CellChatDB v2, CellPhoneDB v5, ConnectomeDB2025, LIANA consensus, NicheNet v2, OmniPath ligrecextra, connectomeDB2020; PTPR signalling; cell-cell contact; Signaling by Leucine Rich Repeat And Fibronectin; ligand-receptor; secreted ligand; inferred from the human pair; PMID 29674953, 23916315, 29100073, 34966732, 23345436, 20139422
3. PTPRS (Receptor-type tyrosine-protein phosphatase S): listed by CellChatDB v2, CellPhoneDB v5, ConnectomeDB2025, LIANA consensus, NicheNet v2, OmniPath ligrecextra, connectomeDB2020; PTPR signalling; cell-cell contact; Signaling by Leucine Rich Repeat And Fibronectin; ligand-receptor; secreted ligand; inferred from the human pair; PMID 29674953, 23916315, 29100073, 34966732, 23345436, 20139422, 29934346
4. UNC5D (Netrin receptor UNC5D): listed by Cellinker (via LIANA), NicheNet v2
5. BTN3A1 (Butyrophilin subfamily 3 member A1): listed by NicheNet v2
6. BTN3A2 (Butyrophilin subfamily 3 member A2): listed by NicheNet v2
7. BTN3A3 (Butyrophilin subfamily 3 member A3): listed by NicheNet v2